Regulon: CzrA regulon
Organism: Listeria monocytogenes EGD-e
Source: RegPrecise 3
Regulator type: Transcription factor
Regulation mode: repressor
Size: 4 genes in 1 operons
Method: comparative genomics reconstruction; positions are relative to the first gene's start codon
Biological process: Zinc resistance; Nickel resistance; Copper resistance; Cobalt resistance; Cadmium resistance
Effector: Zinc ion, (Zn2+); Silver ion, (Ag+); Nickel ion, (Ni2+); Copper ion, (Cu2+); Cobalt ion, (Co2+); Cadmium, ion (Cd2+)
Regulator family: ArsR
Regulator locus tag: lmo2493
Regulog: CzrA - Listeriaceae

Regulated operons:
Operon czrA-lmo2492-czcD-csbA
  Site: CATATGAGTATATGAACATATA at -43 (score 6.8)
  czrA (lmo2493): Transcriptional repressor of multiple metal-sensing, ArsR family
  lmo2492: Hypothetical protein
  czcD (lmo2491): Cation efflux transporter
  csbA (lmo2490): Hypothetical protein
